Organism: Homo sapiens
Source: Phospho.ELM

Substrates and sites (3):
- ACACA (acetyl-CoA carboxylase alpha): S25 QHSRFIIGSVSEDNSEDEISN; PMID 2900140
- CAMK1 (calcium/calmodulin dependent protein kinase I): T177 KMEDPGSVLSTACGTPGYVAP; PMID 7641687, 8253780
- EP300 (EP300 lysine acetyltransferase): S89 KQLSELLRSGSSPNLNMGVGG; PMID 12590608

Kinase or kinase group: CaM-KI group
